sodium arsenite (part 2 of 23)
Mus musculus, Comparative Toxicogenomics Database, MeSH C017947

- Trim69, Trpv3, Trpv6, Tsga10ip, Tsga13, Tspan10, Tstd1, Ttbk1, Tubb3, Tube1, Tvp23a, Uba1y, Uba5, Ubash3a, Ube2d2b, Ube2ql1, Ucp1, Ugt1a10, Unc13c, Urad, Uros, Ush1g, Ush2a, Uts2r, Vmn1r15, Vmn1r183, Vmn1r43, Vmn1r44, Vmn1r47, Vmn2r7, Vps26a, Vstm2b, Wasf1, Wdr88, Wfdc1, Wfdc5, Wnt10b, Xrra1, Zan, Zcchc13, Zfp108, Zfp14, Zfp157, Zfp248, Zfp366, Zfp454, Zfp566, Zfp600, Zfp619, Zfp763, Zfp82, Zfp872, Zfp936, Zfp972, Zfp979, Zfp983, Zfp984, Zfp985, Zfp992, Zmat4, Zmym1 (PMID 37682722)
- AB124611, Abcd1, Acap2, Actn4, Adam10, Adcy9, Adgre1, Adgre5, Aff4, Agmo, Akap11, Akap9, Als2cl, Ankrd10, Aplp2, App, Appl2, Arglu1, Arhgap4, Arhgef18, Arhgef3, Armcx1, Asah1, Atp11a, Atp1a1, Atp1b2, Atp6v1a, Atxn2l, B3gnt5, Bank1, Baz2a, Birc6, Bltp1, Brpf1, Brwd1, Btla, Cacna1e, Cacng1, Calcoco1, Card11, Ccdc142, Ccdc186, Ccl6, Ccnl1, Ccp110, Ccrl2, Cd22, Cd37, Cd55, Cd79a, Cd79b, Celsr1, Cep68, Cep83os, Cers6, Clcn5, Clstn1, Cltc, Cma1, Cmtr1, Cnot1, Cobll1, Cog3, Colgalt1, Copa, Csnk1a1, Csrnp1, Ctsb, Cxcr5, Cyb561a3, Ddx17, Ddx3x, Ddx5, Dmxl1, Dnajb12, Dnajc3, Dock11, Dock7, Dop1b, Dsc2, Dync1h1, Dync2h1, Eif2ak3, Eif2s3x, Eif4a2, Elp1, Entpd1, Eps8, Esyt1, Etfdh, Etnk1, Etv3, F5, Fam110c, Fam246a, Fat1, Fcer1a, Fermt3, Flii, Flna, Flnb, Flnc, Fn1, Fyco1, Fzd7, Gbp9, Gna13, H2-Aa, H2-Ab1, H2-DMb2, H2-Eb1, H2-K1, H2-Ob, Heatr5b, Helz2, Hnrnpdl, Hoxb4, Huwe1, Icam2, Ier3, Ikzf3, Il2rg, Iqgap1, Iqgap2, Irak2, Irf1, Irf4, Irs2, Itga4, Itgal, Itgam, Itpr1, Itprip, Jak1, Jmjd1c, Kat6a, Kidins220, Kit, Klc1, Klhdc1, Klhl21, Lacc1, Lpar5, Lrba, Ltn1, Lyn, Lysmd4, Macf1, Malt1, Man1a (PMID 36209798)
- Map3k11, Mcpt4, Mef2a, Mfsd6l, Mob3b, Morc3, Mpeg1, Mrps22, Ms4a1, Ms4a6d, Mta1, Mtr, Myadm, Myh9, Myo1e, Myo1g, Myo7a, Nckap1, Nfkbiz, Niban1, Nop56, Noxred1, Nrde2, Nsd3, Nt5dc1, Numa1, Osbpl11, Oser1, Otud5, Pakap, Pamr1, Paxbp1, Pcsk9, Pcx, Pde4b, Pds5a, Pigg, Pim1, Pip4k2a, Pip5k1a, Pja2, Pkd1, Pkn1, Plcg2, Plxnb2, Plxnb3, Ppp1r15a, Prg4, Prpf4b, Prpf8, Psap, Psen1, Ptprc, Qpct, Rab5a, Rabep1, Ranbp2, Rap2c, Rasal3, Retsat, Rfwd3, Rgcc, Rgs1, Rilp, Rnf6, Rprd1a, Rsf1, S1pr1, Sart3, Sbk1, Scai, Sdhb, Sec16a, Selplg, Senp3, Serinc3, Serinc5, Sf3b1, Siglecg, Slc22a4, Slc27a6, Slc35a3, Slc38a2, Slc45a4, Slc4a7, Slco2a1, Smarce1, Smg1, Snora44, Snora70, Snord2, Snx9, Sorl1, Spen, Spns2, Sptan1, Spty2d1, Srek1, Srm, Stau1, Stk17b, Strn4, Supt20, Syk, Sympk, Syne2, Taf4b, Taok3, Tbc1d9, Thbs1, Thoc2, Tmem255a, Tmf1, Tnfaip3, Tob2, Topors, Tpsb2, Trap1, Trib1, Trim25, Trip11, Tsc22d2, Ttbk2, Ttc17, Txnip, Ubr3, Uggt1, Unc93b1, Usp9x, Vcl, Vgf, Vps35, Vwa8, Wac, Wasf2, Wdfy3, Wdfy4, Wdr18, Wdr82, Wsb1, Wwc2, Xpo5, Xrn2, Xylt1, Zfp148, Zfp280d, Zfp281, Zfp292, Zfp36, Zfp36l2 (PMID 36209798)
- Zswim8 (PMID 36209798)
- Acy1, Adamts14, Adcy6, Alpl, Amigo2, Angpt1, Ankrd35, Asic3, Aspm, Birc5, Cavin1, Cavin2, Ccdc18, Ccdc8, Ccnb1, Ccnb2, Ccr6, Cd200, Cd34, Cd81, Cdh17, Cemip, Cenpp, Cep55, Clca3a1, Clic4, Clic5, Clu, Col4a1, Csrp1, Ctla2a, Ctla4, Cx3cl1, Cyp7b1, Dapk2, Dhcr24, Dkk3, Dlk1, Dnase1l3, Dusp10, Dusp5, Egr2, Exoc3l2, F11r, F2r, F2rl2, F2rl3, F7, Fah, Fat4, Fcrl5, Flt3, Gbgt1, Gbp5, Gfi1b, Gnaz, Gp5, Gpr137b, Gpr137b-ps, Gpr15, Gpr171, Gpr55, Grm6, Gucy1b1, Hbegf, Hgsnat, Hic1, Ighg2b, Ighg3, Ighv10-1, Ighv3-8, Ighv5-16, Ighv7-3, Igkc, Igkv1-110, Igkv1-117, Igkv14-111, Igkv14-126, Igkv1-88, Igkv1-99, Igkv6-15, Igkv8-21, Igkv8-30, Igsf11, Il1rl1, Il5ra, Itga2b, Itgb3, Jchain, Kbtbd11, Kcnj5, Kcnk5, Kdr, Kynu, Lag3, Lama5, Lck, Lgalsl, Lif, Lilrb4a, Lilrb4b, Lmo7, Lrig1, Lrrc32, Lta, Ltbp1, Mcts2, Mef2b, Mir17hg, Mmrn1, Mpl, Irag1, Mycn, Mylk, Myo1d, Neb, Nedd4, Nek2, Nrgn, Pbk, Pde10a, Pde3a, Pde5a, Pde6b, Pdlim1, Peg10, Plaat3, Plau, Pmepa1, Ppbp, Ppic, Prelp, Prkca, Prkcq, Prkg1, Proser2, Prrt4, Ptprn, Ptx3, Rab11fip4, Rab27b, Rad51ap1, Rag1, Rbpms2, Rgl1, Rhobtb3, Ripor3, Robo3, Rpl17, Samd14 (PMID 39515575)
- Scd2, Sec14l2, Selenow, Selp, Serpina3b, Serpina3f, Serpinb9, Serpine2, Sh2d2a, Shisa8, Sla2, Slc14a1, Slc35d3, Slc9b2, Smarcd3, Smo, Snhg4, Sox5, Spag5, Srgap3, St8sia6, Tesc, Tg, Tgfb1i1, Tgtp2, Timd2, Tlr12, Trim58, Trpc6, Ttk, Vcam1, Vsig8, Zbtb32, Zfp503 (PMID 39515575)
- A2m, Adam1b, Adam2, Adam30, Adamts18, Amhr2, Areg, Arid5b, Atf3, Atf4, Bag3, Bco2, Blvrb, Bmp4, Cd5l, Cit, Cox6a2, Cpa3, Dedd2, Dmrta2, Dnaja1, Dnaja3, Dnaja4, Dnajb1, Dnajb9, Dusp1, Dusp28, Eif5, Elk4, Elmo1, Epha5, Ereg, Fancc, Fas, Fgf21, Fyn, Gclc, Gclm, Gdf15, Gdf9, Gdnf, Gtf2h1, Gtf2h4, Gtf2ird2, Gtpbp2, Hnf4g, Hsf1, Hsp90aa1, Hsp90ab1, Hspa1l, Hspa4, Hspa4l, Hspa8, Hspa9, Hspb1, Hspb7, Hspb8, Hspe1, Hsph1, Il11, Itih3, Kitl, Kras, Krt2, Krt32, Krt82, Maff, Mafk, Mapk6, Mmp10, Mmp13, Mmp9, Mrpl33, Mrps5, Mtrf1, Nfkbid, Ngef, Ngf, Nr4a1, Nsd1, Papln, Pdzd11, Pea15a, Pigk, Plat, Prkaca, Psmc6, Psmd13, Psmd5, Ptgir, Ptgs2, Pttg1, Rbl1, Rel, Rgs2, Septin1, Serpinb6a, Serpinb9e, Shc3, Smad1, Spink4, Sqor, Srxn1, Tfpi2, Tgs1, Tnfaip2, Tnfrsf12a, Trib3, Tsc1, Txnrd1, Ube2b, Uchl1, Usp19, Usp6nl, Wnt11, Xrcc2, Xrcc3, Zfand5 (PMID 16014739)
- Abca8a, Abcc3, Acaa1b, Acot3, Acsl1, Afmid, Alas1, Apol9b, Ca3, Ces1d, Ces1e, Ces1f, Ces1g, Cyp2c37, Cyp2c50, Cyp2c54, Cyp2d9, Dbp, Dcxr, Etnppl, Mims1, G6pc1, Gsta3, Gys2, Hnf4a, Hsd17b6, Hsd3b3, Hyi, Inmt, Khk, Klkb1, Mup-ps19, Pah, Pdxk, Rdh16, Sardh, Slco1a4, Sord, Tk1, Tkfc, Tsku, Ugt2a3, Upp2, Uroc1, Usp2 (PMID 33933676)
- Adck5, Apaf1, Ca2, Carm1, Ccl25, Chpt1, Cops2, Crem, Cyfip1, Ddr2, Eif1, Eif4a1, Fxyd6, H3f3a, Klhl9, Lbp, Mcpt8, Mpp7, Napsa, Nusap1, P2ry10, Pirb, Pitpna, Prr13, Ptpn2, Rab3gap1, Ripor1, Rpl10, Rpl23, Rps20, Rps27a, Rps4x, Snx20, Spag9, Spp2, Spry2, Stom, Tal1, Taldo1, Tek, Thoc1, Tigar, Trappc13, Tuba1a, Tubb4b (PMID 39095385)
- Akap13, Ankrd11, Atic, Brd3, Ccdc88a, Cfap69, Ints6l, Ednrb, Eif3c, Eps15, Esf1, Fgl1, Gabpb2, Gmppa, Grk3, Hace1, Hdlbp, Hinfp, Hmgxb4, Krit1, Lrat, Mbnl1, Mir1190, Mir1981, Mir200b, Mir200c, Mir215, Mir223, Mir330, Mir345, Mir653, Mir668, Mir762, Mirlet7d, Mpg, Pcm1, Prpf40a, Prrc2c, Rps24, Smc2, Srpk2, Tcf25, Tnfrsf11b, Whamm, Zc3h13 (PMID 32068019)
- Abhd4, Agpat5, Bmpr2, Cd151, Clybl, Dnajb6, Eci2, Ercc5, Fzd6, G6pdx, Glg1, Golga2, Gsr, Heca, Klhl24, Lnpep, Mapk8ip1, Mapre1, Mkrn1, Mocs2, Nisch, Npc2, Nucb1, Pi4k2b, Pink1, Ptgr1, Rabgap1l, Rec8, Sash1, Slc19a2, Slc20a2, Snrnp200, Srsf7, Stau2, Tbce, Tmx4, Trpc2, Upf3b, Zbtb25, Zfp185 (PMID 20883709)
- Asf1a, Atp6v1h, Bend6, Cbr3, Ccn1, Cd1d1, Chpf2, Cmas, Commd6, Cyb5a, Ddit4l, Fbxo30, Hsd3b7, Htatip2, Il1rn, Me1, Pdlim7, Pfn2, Pgrmc1, Pilra, Ptpn14, Scn8a, Sec24d, Serpinb1b, Serpinb9c, Serpinb9g, Slc1a4, Slc40a1, St8sia1, Tnfrsf21, Tpm1, Ypel5, Zwint (PMID 25270620)
- Anxa10, Clca1, Cldn18, Cnn1, Cxcl10, Dmbt1, Epcam, Ern2, Fam3d, Gbp3, Gbp4, Ghrl, Hsd17b1, Ifi47, Iigp1, Krt15, Krt19, Lgals4, Ly6d, Pepf, Psmb8, Psmb9, Retnlb, Serpina6, SPRR2A, Sult1c1, Tff1, Tspan1, Xist, Zbp1 (PMID 17350061)
- C3, Ccl11, Ccl12, Ccl2, Ccl20, Ccl24, Ccl4, Ccl7, Ccl8, Ccr2, Ccr3, Ccr4, Cxcl1, Cxcl11, Cxcl12, Cxcl13, Cxcl9, Il2rb, Ltb, Pf4 (PMID 21911445)
- Arhgap5, Ash1l, Btg1, Calm1, Cd74, Elmo3, Hoxd8, Ifi30, Ikbkg, Lbh, Mcl1, Myrip, Ncor1, Nherf1, Prdx1, Prkar1b, Prps2, Uba3, Zkscan14 (PMID 16322246)
- Atf7ip, Cbx3, Chuk, Crebbp, Dnmt1, Dnmt3a, Foxo1, Foxo3, Hat1, Hdac2, Mapk8, Mbd1, Mecp2, Ppargc1a, Ran, Rb1, Sirt1, Tbk1, Trdmt1 (PMID 19822182)
- Alox15, Alox5, Cyp1b1, Cyp2b19, Cyp2b9, Cyp2c29, Cyp2c38, Cyp2c40, Cyp2d10, Cyp2e1, Cyp3a11, Cyp4a10, Cyp4a12b, Cyp4a14, Cyp4f13, Cyp4f15, Cyp4f16, Cyp4f18 (PMID 25065748)
- Bmi1, Cbx2, Cbx4, Eed, Ezh1, Ezh2, Il1a, Pcgf1, Pcgf2, Phc1, Phc2, Ring1, Rybp, Snai1, Suz12, Yy1 (PMID 35364107)
- Aacs, Adipoq, Axin2, Cidec, Hfe, Hpgd, Lipe, Pck1, Pde3b, Plin1, Prkar2b, Rbp4, Sfrp5, Slc1a3, Slc1a5 (PMID 31170414)
- Acad11, Acadl, Acadm, Acat1, Acox1, Aldh3a2, Apoa4, Cpt2, Cyp4a31, Cyp4a32, Hadha, Hadhb, Lrp6, Scarb1, Vldlr (PMID 38906090)
- Aoc2, Cabyr, Ccnj, Cyp7a1, Dag1, Dusp8, Espnl, Garin2, H2ac25, Kcnj10, Lct, Meig1, Pnpla1, Ubap1l, Zbtb47 (PMID 39232337)
- Afp, Ccnd1, Cyp2a4, Esr1, Fkbp2, Gpx1, Gstm2, Gstt2, Hras, Igfbp1, Krt8, Myc, Sod1, Tnfrsf1a (PMID 14691202)
- Cyp3a25, Ercc1, Fos, Fosb, Fosl1, Fosl2, Gadd45a, Hspd1, Jun, Junb, Jund, Mapkapk2, Mdm2, Pms2 (PMID 11353140)
- Mir132, Mir182, Mir183, Mir203, Mir204, Mir205, Mir24-2, Mir27b, Mir331, Mir34a, Mir34b, Mir34c, Mir491, Mir497 (PMID 24896083)
- A1bg, Acat2, Fabp5, Fdps, Lss, Mlxipl, Mvd, Ngfr, Pmvk, Rxrg, SERPINA1, Sqle, Sult1e1 (PMID 31532247)
- Cat, Ghr, Glul, Gpx2, Gpx3, Gpx4, Hmox2, Il1b, Nfe2l2, Nos2, Sod2, Tnf (PMID 21396911)
- Agr2, Akr1c6, Cyp19a1, Egfr, Igf1, Igf1r, Igf2, Igf2r, Igfbp5, Mycl, Tff3 (PMID 17077188)
- Apex1, Bcl2l1, Cdkn1c, Gsta4, Gstm5, Gstt1, Hspa5, Nr3c1, Shbg, Thra (PMID 17451858)
- Arg2, Bmal1, Cth, Ebag9, Gcnt2, Igh-VJ558, Med21, Ogn, Ppm1b, Rp2 (PMID 18812580)
- Ehhadh, Gsdme, Inhbe, mt-Rnr1, mt-Rnr2, Nlrp12, Plin2, Ptgds, Rbpms, Tbx3 (PMID 35202923)
- Atg12, Atg16l1, Atg4b, Atg4c, Atg7, Atg9a, Becn1, Gabarap, Map1lc3a (PMID 30097599)
- Bcl2, Col2a1, Fgf2, Gata4, Mapk14, Myog, Nes, Notch1, T (PMID 28370166)
- Brms1l, Creld2, Med24, Mthfd2, Pou2f1, Slc25a30, Speer3, Tmed8, Vav2 (PMID 22700541)
- Cd80, Cd86, Icam1, Il12a, Il13, Il2, Il23a, Rorc, Tbx21 (PMID 38653026)
- Atg101, Atp11b, Bnip3, Chchd10, Edn1, Slc26a3, Slc9b1, Tomm7 (PMID 39490100)
- Bax, Cd14, Mmp2, Pdgfrb, Tgfb1, Timp1, Tlr4 (PMID 21134390)
- Abca9, Cd248, Cybb, Mvp, Rab3d, Uba6 (PMID 33145626)
- Acaca, Cd36, Cpt1a, Dgat1, Mttp, Pparg (PMID 26151952)
- Aldh7a1, Hk2, Pgam1, Pgk1, Plod2 (PMID 38685555)
- Bbc3, Bcl2l11, Bid, Cdkn1a, Pmaip1 (PMID 16166651)
- Ccr5, Ccr7, Cd40, H2, Il18 (PMID 38148432)
- Cxcl2, Foxp3, Gata3, Il10, Il4 (PMID 28843991)
- Lig1, Lig3, Ogg1, Parp1, Polb (PMID 20643705)
- Acta2, Col1a2, Col3a1, Eln (PMID 19095001)
- Aicda, Apobec1, Glb1, Xpc (PMID 25787150)
- Card9, Irak1, Lyz2, Pycard (PMID 31233874)
- COX8, Ndufa11, Ndufa3, Ndufa5 (PMID 30130555)
- Gli1, Gli3, Ptch1, Spp1 (PMID 20179202)
- Orm1, Phex, Prl2c3, Tfrc (PMID 19000923)
- Abcb1b, Abcc1, Mt1 (PMID 15694464)
- Akp3, Asns, Sis (PMID 37668303)
- Cyp2a5, Gsta1, Nqo1 (PMID 11979426)
- Grk1, Ikbke, Myh8 (PMID 26674514)
- Mrpl17, Ugt1a6a, Upk3a (PMID 30562058)
- Mt2, Sqstm1, Zfand2a (PMID 11525245)
- Abcb1a, Abcb1b (PMID 26443841)
- Abcc2, Il6 (PMID 20008137)
- Agrp, Nr0b2 (PMID 25610880)
- Arg1, Prkn (PMID 36557995)
- As3mt, Nudt1 (PMID 33141059)
- Atg5, Prkaa1 (PMID 38387523)
- Cdc42, Rhoa (PMID 38579892)
- Cdkn2a, Rbl2 (PMID 23890198)
- Csf2, Tgfa (PMID 9846968)
- CXCL8, Malat1 (PMID 26735578)
- Eno1, Prdx6 (PMID 17450228)
- Fkbp5, Zbtb16 (PMID 17682005)
- FTL, Slc7a11 (PMID 39414034)
- Gsta2, Mtf1 (PMID 25485709)
- Gstp1, Ins1 (PMID 14971641)
- Hsd3b1, Kdm4a (PMID 28414027)
- Hspa1a, Hspa1b (PMID 12085988)
- Id3, Tfap2b (PMID 34968464)
- Nefl, Nefm (PMID 23022324)
- Shisa5, Trp53inp1 (PMID 20477944)
- Sox2, Vim (PMID 26438402)
- Abcb6 (PMID 21266531)
- Abcc4 (PMID 26890134)
- Aqp9 (PMID 19733843)
- Btg2 (PMID 22003191)
- Casp3 (PMID 30302732)
- Ccl3 (PMID 21512104)
- Cd44 (PMID 33957193)
- Ctnnb1 (PMID 25825268)
- Cyp1a1 (PMID 16274885)
- Cyp1a2 (PMID 22535251)
- Dao (PMID 31712840)
- Ddit3 (PMID 10542372)
- Dio2 (PMID 28813693)
- Egr1 (PMID 23523789)
- Eif4b (PMID 21268130)
- Ephx1 (PMID 38719743)
- Esr2 (PMID 30684567)
- Fth1 (PMID 20980392)
- Gadd45b (PMID 15797874)
- Gpatch3 (PMID 18505831)
- Gstm1 (PMID 28549828)
- Gsto1 (PMID 26473898)
- Gsto2 (PMID 29108910)
- Hes1 (PMID 37505544)
- Hmox1 (PMID 10733587)
- Hspa2 (PMID 15327774)
- Ifng (PMID 17003472)
- Il22 (PMID 36100822)
- Insr (PMID 26876454)
- Keap1 (PMID 26371860)
- Krt18 (PMID 17340120)
- Lrp5 (PMID 27158593)
- Mapk1 (PMID 28757890)
- Mir191 (PMID 33743404)
- Mthfr (PMID 30357543)
- Nanog (PMID 22641621)
- Nfkb1 (PMID 34272803)
- Nfkbia (PMID 10896383)
- Olr1 (PMID 24145059)
- Pebp1 (PMID 39653196)
- Psma1 (PMID 28237703)
- Pth (PMID 17998272)
- Rela (PMID 27723467)
- Slc2a2 (PMID 30208560)
- Socs3 (PMID 26631322)
- Trp53 (PMID 30278210)
- Ubc (PMID 30186748)
- Vegfa (PMID 12482858)
- Xbp1 (PMID 23221991)

Sodium arsenite results in decreased methylation of gene:
- Aak1, Acox3, Acss1, Actr5, Adam17, Adamts2, Adamtsl1, Add1, Adrb2, Adtrp, Agbl5, Ank, Ap3m2, Ap3s2, Arcn1, Atat1, Atp6v1b1, Axl, B3gnt7, Banp, Bcl2l11, Bdh2, Bgn, Bicc1, Bri3, Bri3bp, Btg1, C1ra, C2, C3, Calcoco1, Calu, Capn1, Cbr2, Ccdc92, Cchcr1, Ccrl2, Cct6b, Cd81, Cdh17, Cdrt4, Cfb, Chchd6, Chrdl1, Clasp1, Clec3b, Clybl, Cmtm3, Col12a1, Col3a1, Col4a1, Col6a1, Col6a2, Colec12, Copb1, Crisp4, Crispld2, Csf1r, Csnk1e, Cst8, Ccn2, Cyb5r3, Cyfip1, Cys1, Dclre1b, Dcn, Ddx39b, Dgcr2, Dgkh, Dgkz, Slc49a4, Dnajc8, Dnase1l1, Dot1l, Dph3, Dusp5, Dynll2, Efemp1, Efnb1, Egfr, Eml1, Emp1, Enox2, Entpd1, Ergic1, Esr1, Etnk2, Fads1, Fam114a1, Fam169a, Garin2, Fars2, Fbln1, Fbln5, Fbxw7, Fcgrt, Fez2, Fiz1, Fmo1, Fmod, Fnbp4, Gabra3, Gatad2a, Ggcx, Ghr, Gigyf1, Glce, Gltp, Gng12, Gpx4, Gsk3b, Gsn, Gstt1, Gstt4, Gtf2e2, Gtsf1, Homez, Hsd11b1, Ica1, Igf1, Igfbp4, Igfbp7, Igsf11, Ikzf1, Ikzf2, Ikzf5, Il11ra1, Il15ra, Il2rg, Il33, Il6st, Bpnt2, Inpp5e, Ints1, Islr, Crppa, Isyna1, Itga1, Itgb5, Itih5, Jak2, Jakmip1, Jarid2, Katnbl1, Klhdc3, Klhl25, Lamc1, Lbp, Lgals9, Lrrc40 (PMID 39894169)
- Lrrk1, Lurap1l, Ly6d, Lyzl4, Map3k1, Max, Mbtps1, Mcrs1, Med17, Meis2, Mettl13, Mfge8, Mgp, Mical3, Micall1, Mif4gd, Mpdz, Mpi, Mroh1, Irag1, Mtch2, Mtor, Mvp, Mycbpap, Myoc, Naa35, Nbl1, Ndrg1, Nelfb, Nelfe, Nfix, Nr1d1, Nrp1, Numbl, Nup93, Olfml3, Optn, Osbpl10, Pabpn1, Palld, Palm, Papss2, Parp11, Parp12, Parp3, Pde4dip, Pde8a, Pdlim7, Pepd, Phf12, Phip, Pi16, Pias2, Piezo1, Pik3r1, Pik3r2, Pkm, Pla2g2d, Plcg1, Pltp, Ppm1b, Ppp4r1, Prickle1, Prkd3, Prm1, Prr5l, Prss23, Psmf1, Ptpn22, Rab3d, Ralgapa1, Rarres2, Rbm28, Rcan1, Rd3, Reep3, Rfc2, Rgl2, Rhbdd3, Rin2, Rnf44, Rnls, Rorc, Rras, Rspo3, Sbk1, Scarb1, Scarb2, Selenbp1, Selp, Sema4d, Setx, Sfrp1, Sh3rf2, Shc1, Shc2, Slc16a7, Slc38a10, Slc43a2, Slc44a1, Slc4a2, Slco2a1, Slit3, Smchd1, Smpd4, Snx18, Sparc, Spata7, Spart, Spon1, St6gal1, Stap1, Stat5b, Stk35, Stt3b, Sympk, Syndig1, Tbc1d9, Tcf7l1, Tead2, Tec, Tgfb3, Tgfbi, Tgfbr3, Tgif1, Thap7, Thnsl2, Tia1, Timp2, Tln2, Tmc5, Tmco5a, Tmem100, Tmem119, Tmem140, Tmem164, Tmem51, Tmprss2, Tnks, Tom1l1, Trf, Trim11, Trim25, Tshz2, Ttc8, Tulp2, Ube2e2, Ubfd1, Ubqlnl, Ubr3 (PMID 39894169)
- Upk1b, Usp44, Usp46, Vars1, Vopp1, Vps37b, Zbp1, Zcchc24, Zfp217, Zfp451, Polr1h, Zscan12, Zyx (PMID 39894169)
- Ank1, Arb2a, Arfgef1, mt-Atp6, B3gat2, Adgrb3, Ccnd1, Cerk, Cpa6, Cspp1, Defb41, Diaph3, Dpy19l1, Eloc, Epha7, Gdap1, Gfm2, Gramd4, Il31ra, Jam3, Kcnq5, Lactb2, Lmbrd1, Ly96, Mcm3, Mcmdc2, Mex3c, Ncoa2, Ogfrl1, Paqr8, Pex2, Pkhd1, Pomk, Pon1, Ppp1r14bl, Ppp1r9a, Rab10os, Rims1, Rpl7, Rpp21, Rrs1, Sdhaf4, Sgk3, Smap1, Snx14, Stau2, Sulf1, Tfap2b, Terf1, Tfap2d, Tlcd4, Tram1, Tram2, Trim39, Tusc1, Ube2w, Vcpip1, Vps45 (PMID 32068019)
- Acsl4, Cpt1a, Cpt2, Echs1, Slc25a20 (PMID 38359550)
- Adam11, B4galt6, Fam43a, Il1r1 (PMID 24118411)
- Hnf4a (PMID 38185084)

Sodium arsenite results in increased expression of protein:
- Aadac, Abcc3, Abi3, Abracl, Abraxas2, Add3, Adgre1, Adprs, Akap12, Akr1c6, Aldh2, Aldh3b1, Aldob, Amdhd1, Ankrd44, Anp32a, Ap2a2, Apoa1, Aqp1, Arg1, Arpc1b, Asgr1, Atp11c, Atp5f1a, Atp5f1b, Atp5mj, Atp6v1c1, Atp6v1e1, Atp6v1g1, Atp9a, Bcl2l13, Ca3, Capza1, Cd180, Cd36, Ces1f, Ces1g, Ces2a, Ckb, Cltc, Cnpy4, Comt, Cox5a, Cox7c, Crip2, Csnk2a1, Ctsc, Ctsh, Cybb, Cyfip1, Cyp1a2, Cyp2d10, Cyp2d9, Cyp2e1, Dab2, Ddah1, Ddx39b, Dipk2a, Dock2, Dpp4, Echs1, Eef2, Ehd4, Eif2s1, Elmo1, Elob, Evl, Exoc2, Fabp1, Fcgr1, Fn3krp, Folr2, Gbe1, Gimap7, Gnmt, Gpd1, Gpx1, Gpx3, Gsta3, Gsta4, Gstp1, Gulo, H2-Aa, Herc4, Hk3, Hpgd, Hprt1, Ifi30, Irgm1, Itgb1, Kctd12, Krt1, Krt19, Krt79, L3hypdh, Lmtk2, Lrp1, Map4, Me2, Mif, Mrps9, Msn, Mvk, Nap1l4, Nckipsd, Ndufb5, Ndufs6, Nherf1, Nmt1, Noc4l, Nrp1, Ola1, Osbp, Otub1, Oxct1, P4hb, Pah, Pcyox1, Pdlim1, Pebp1, Pfn1, Phb2, Pik3r1, Pip4p1, Pla2g4a, Plaa, Plod1, Plpp3, Podxl, Ppm1b, Prdx5, Psmd12, Ptgis, Ptp4a1, Rab32, Rac1, Rack1, Rap1b, Rbm33, Rbmx, Rbsn, Rcn2, Rgn, Rpl26, Samm50, Scamp2, Scfd1, Selenbp2, Serpina3k, Serpinb9 (PMID 29044176)
- Sf3b4, Sh3bgrl3, Snrk, Snx5, Soat1, Ssr4, Stom, Strip1, Synj2bp, Tagln2, Tbc1d9b, Tbxas1, Tcirg1, Tfg, Tlr7, Tm9sf2, Tmsb4x, Tomm22, Tor1b, Trappc5, Ttc5, Tubb4b, Txn1, Txnl1, Ugt1a1, Ugt3a2, Urod, Vasp, Vdac2, Vps26c, Vps35, Vsig4, Vwf, Wdfy3, Ywhab, Ywhah (PMID 29044176)
- Afp, Ccnd1, Cdk4, Esr1, Kras, Krt8, Pcna, Serpine1 (PMID 16507464)
- Ager, Casp9, Havcr1, Renbp, Ripk1, Ripk3, Tradd (PMID 29763682)
- Casp1, Cxcl2, Hmox1, Hspa1b, Jun, Mtf1, Tnf (PMID 11353140)
- Il10, Il12a, Il17a, Il2, Il23a, PARK, Pink1 (PMID 38653026)
- Acaca, As3mt, Got1, Scd1, Srebf1 (PMID 37301390)
- Mettl3, Rpl18, Rps21, Uba52, Wtap (PMID 37061066)
- Apob, Lgr5, Mki67, Sis (PMID 37668303)
- Atf6, Ern1, Hsp90b1, Hspa5 (PMID 21911445)
- Axin1, Dvl1, Fzd7, Wnt3a (PMID 38325618)
- Gclc, Gclm, Gsr, Keap1 (PMID 26371860)
- Ghrl, Gip, Igf2, Retn (PMID 38368966)
- Ly6a, Snai2, Twist1, Vim (PMID 39096306)
- Agt, Casp3, Nos2 (PMID 22750630)
- Apaf1, Bid, Gpt (PMID 29854073)
- Cat, Sod1, Sod2 (PMID 30456849)
- Col1a2, Nrep, Ythdf1 (PMID 37742376)
- Gata4, T, Tubb3 (PMID 28370166)
- Grin2a, Slc1a2, Slc1a3 (PMID 32194376)
- Map1lc3b, Snca, Th (PMID 27413109)
- Actc1, Mybpc3 (PMID 39888327)
- Adipoq, Lep (PMID 28593471)
- Ascl4, Chac1 (PMID 39667319)
- Atf3, Tgfb1 (PMID 17003472)
- Atf4, Ppp1r15a (PMID 12606582)
- Atg5, Ulk1 (PMID 38387523)
- Becn1, Hes1 (PMID 37505544)
- Cav1, Pecam1 (PMID 17123562)
- Ccl3, Ifna1 (PMID 21512104)
- Cdh1, Ocln (PMID 37682722)
- Col1a1, Sesn2 (PMID 38477077)
- Csf2, Tgfa (PMID 9846968)
- Dao, Slc7a10 (PMID 31712840)
- E2f1, Myc (PMID 10764629)
- Espl1, Trp53 (PMID 16338954)
- Fadd, Fas (PMID 16421179)
- Icam1, Vcam1 (PMID 38101599)
- Ifng, Il1a (PMID 35364107)
- Il18, Pycard (PMID 37295304)
- Mpo, Rela (PMID 28843991)
- Socs3, Sqstm1 (PMID 26631322)
- Abcb6 (PMID 21266531)
- Abcc1 (PMID 15694464)
- Acta2 (PMID 19095001)
- App (PMID 21440049)
- Aqp9 (PMID 19733843)
- Bax (PMID 11035063)
- Cd274 (PMID 34166680)
- Cd4 (PMID 36100822)
- Cd8a (PMID 36435854)
- Cdkn1a (PMID 11807808)
- Cdkn2a (PMID 23890198)
- Crp (PMID 22521605)
- Cyp1a1 (PMID 19033395)
- Ddit3 (PMID 11145585)
- Edn1 (PMID 28470405)
- Eif4b (PMID 21268130)
- Epas1 (PMID 26735578)
- Ephx1 (PMID 38719743)
- Esr2 (PMID 30684567)
- Fasl (PMID 36000705)
- Foxo3 (PMID 23143138)
- Gadd45a (PMID 16973625)
- Gli1 (PMID 20179202)
- Gsk3b (PMID 39653196)
- Hif1a (PMID 12482858)
- Hsd3b (PMID 28414027)
- Il1b (PMID 19874834)
- Il6 (PMID 15781290)
- Il7r (PMID 26921788)
- Krt18 (PMID 17340120)
- Mapk8 (PMID 9671412)
- Mmp14 (PMID 18569616)
- Mmp2 (PMID 21134390)
- Nanog (PMID 22641621)
- Nfe2l2 (PMID 12745069)
- Nlrp3 (PMID 33290778)
- Notch2 (PMID 26438402)
- Nqo1 (PMID 21396911)
- Nr4a1 (PMID 17682005)
- Olr1 (PMID 24145059)
- Pparg (PMID 25367288)
- Prap1 (PMID 39095385)
- Prkn (PMID 36557995)
- Ptgs2 (PMID 20937726)
- Rbl2 (PMID 25787150)
- Star (PMID 15713539)
- Tlr4 (PMID 39182636)
- Trp53 (PMID 20353797)
- Zfand2a (PMID 11525245)

Sodium arsenite results in decreased expression of protein:
- Afdn, Agmat, Aif1, Amacr, Anpep, Anxa1, Arfrp1, Caml, Cbx1, Cdc42ep2, Chdh, Clec4f, Cog8, Col1a1, Cpsf2, mt-Cytb, Ddx27, Dnaaf5, Dpy30, Fap, Flna, Fmo2, Fn1, Gnpat, Gpam, Gsn, H1f2, H2az1, Hba-a1, Hdac3, Hibch, Hmox1, Hnrnpul2, Hsd3b5, Id3, Iqsec2, Isg15, L2hgdh, Lgals3, Lsg1, Lsm3, Lsm4, Lsr, Lyz2, Macroh2a1, Mfsd8, Mmp8, Mms19, Mtpap, Myo1c, Naf1, Nckap1l, Ndufa2, Ngp, Nostrin, Nsmce3, Nt5c2, Oga, Pglyrp1, Phf10, Plekhf1, Ppp1r13b, Ptges2, Ptpn1, Rab10, Rpl10l, Rpl6, Rpl7, Rpl7a, S100a16, S100a9, Samhd1, Sgk3, Slc9a1, Spats2, Ssrp1, Supt4b, Taf9b, Tapt1, Tgtp1, Tmem126a, Tra2b, Ubxn4, Vps72, Wasl, Yars2, Zbtb45 (PMID 29044176)
- Ace, Ddx25, Fshb, Hmgb2, Lhb, Pgk2, Prm1, Xpo1 (PMID 32991915)
- Amh, Cyp17a1, Esr1, Esr2, Fshr, Lhcgr, Mettl3, Ythdf2 (PMID 39490100)
- Birc5, Ccna2, Ccne1, Cdk2, Cdk4, Cdk6, Fos (PMID 20336670)
- Calb1, Gfap, Klf9, Nes, Neurog2, Rbfox3 (PMID 39720976)
- Ccn1, Cdh2, Mmp2, Mmp9, Vim (PMID 37682722)
- Gck, Hnf4a, Tet1, Tet2, Tet3 (PMID 38185084)
- Idh2, Me2, Ndufb8, Sdha, Sdhb (PMID 38685555)
- Ctnnb1, Nanog, Pou5f1, Sox2 (PMID 23143138)
- Grin1, Grin2a, Grin2b, Srr (PMID 31712840)
- Ins1, Irs1, Irs2, Pparg (PMID 22285432)
- Acadm, Acads, Cpt1a (PMID 38359550)
- Ccnb1, Cdk1, Pttg1 (PMID 16338954)
- Cdh1, Il10, Il2 (PMID 39096306)
- Gzmb, Ifng, Prf1 (PMID 34166680)
- Msx1, Neurod1, Sox10 (PMID 26024302)
- Myod1, Pax3, Tubb3 (PMID 22641621)
- Ppargc1a, Sirt3, Sod2 (PMID 25979314)
- Bid, Fas (PMID 36000705)
- Cdkn1b, Dusp1 (PMID 10764629)
- Ddx3y, Hsd17b1 (PMID 30189373)
- Grm2, Slc17a6 (PMID 29748927)
- Map1lc3b, Pten (PMID 37505544)
- Phlpp2, Ppp2ca (PMID 21268130)
- Rock2, Tagln (PMID 26135927)
- Rptor, Sqstm1 (PMID 38387523)
- Xpa, Xpc (PMID 28237621)
- Acta2 (PMID 18812580)
- Adipoq (PMID 29755549)
- Ahr (PMID 17682005)
- Akt1 (PMID 38266874)
- Bcl2 (PMID 11035063)
- Bdnf (PMID 33497687)
- Ccnd1 (PMID 11807808)
- Cldn5 (PMID 36435854)
- Col3a1 (PMID 19095001)
- Cyp17a1 (PMID 28414027)
- Cyp7a1 (PMID 37668303)
- E2f4 (PMID 23890198)
- Egfr (PMID 16507464)
- Ep300 (PMID 30130555)
- Fto (PMID 37061066)
- G6pdx (PMID 29763682)
- Gli2 (PMID 25448440)
- Gcg (PMID 38368966)
- Gpx4 (PMID 39653196)
- Gria1 (PMID 29204679)
- Gria2 (PMID 24231679)
- Gsr (PMID 19874834)
- Hbegf (PMID 38325618)
- Igf1 (PMID 22426358)
- Igf2bp2 (PMID 39771098)
- Il13 (PMID 38653026)
- Kdm1a (PMID 38477077)
- Lgals1 (PMID 21596116)
- Mafa (PMID 29905828)
- Mdm2 (PMID 16166651)
- Mef2c (PMID 20965206)
- Mettl14 (PMID 39667319)
- Myc (PMID 26438402)
- Ocln (PMID 36100822)
- Pcna (PMID 28003426)
- Pebp1 (PMID 27255443)
- Plin1 (PMID 23650128)
- Prkaca (PMID 39111240)
- Sirt1 (PMID 25610880)
- Slc2a1 (PMID 25576766)
- Slc2a2 (PMID 37393015)
- Slc2a4 (PMID 21396911)
- Star (PMID 16469751)
- Tfeb (PMID 38141737)

Sodium arsenite affects the expression of mRNA:
- Acot1, Afp, Akr1c18, Anxa2, Bhmt, Brca1, Brca2, Ccn1, Ccn2, Ccnd1, Ccne1, Cdh1, Cdk4, Cdkn2a, Cdkn2b, Cp, Ctnnb1, Cyp2a4, Cyp2b9, Cyp2d9, Cyp2f2, Cyp3a41a, Cyp7b1, Egfr, Egr1, Gsta4, Gstm3, Gstp1, Gstt1, Hmox1, Hsd17b7, Igf1, Igf2, Igfbp1, Igfbp3, Igfbp5, Kras, Krt18, Krt19, Krt8, Lpl, Met, Mt1, Myc, Nid1, Pcna, Prlr, Psmc3, Ptgs2, Rhou, Saa3, Serpine1, Sod1, Srxn1, Sult3a1, Tff3 (PMID 16507464)
- Ager, Ahsg, Aldh1a1, Aldh1a7, Apoa2, Apoh, Bpifa2, C3, Ces1c, CES3, Ckm, Fetub, Gapdh, Gc, Gsn, Hpx, Itih2, Klk1b16, Klk1b22, Klk1b26, Klk1b27, Kng1, Lrg1, Mb, Mug1, Pkm, Plg, Pzp2, Scgb1a1, SERPINA1, Serpina1a, Serpina1b, Serpina1e, Serpinc1, Tpsab1, Trf, Ttr (PMID 17450228)
- Ang2, Clcn2, Ccn1, Dclk1, Fam20b, Frmd3, Igh, Itgav, Itih5, Lkaaear1, Marco, Ofa, Rbbp4, Slfn10, Zbtb47 (PMID 26674514)
- Adipoq, Dlk1, Fabp4, Lep, Tgfb1 (PMID 28206643)
- Dio1, Thra, Thrb, Trh, Tshb (PMID 28813693)
- Ccl2, Il4, Map1lc3b, Nos2 (PMID 36557995)
- Creld2, Ell3, Slc25a30 (PMID 25825268)
- Elovl6, Scd1 (PMID 37691128)
- Ifng, Il23a (PMID 28843991)
- Il12b, Il6 (PMID 32760496)
- Malat1, Srsf11 (PMID 36209798)
- Mapk1, Mapk3 (PMID 30684567)
- Nanog, Pou5f1 (PMID 28370166)
- Apoa4 (PMID 37668303)
- Dnmt1 (PMID 17558810)
- Fkbp5 (PMID 39515575)
- Klf4 (PMID 26438402)
- Nfkbia (PMID 32194376)
- Nqo1 (PMID 35679981)
- Pten (PMID 37505544)
- Rbl2 (PMID 19822182)
- Rorc (PMID 38653026)
- Tnf (PMID 34272803)

Sodium arsenite results in increased methylation of gene:
- Adamts1, Arhgap20, Arhgef25, Atmin, B3gnt9, Clec10a, Cnrip1, Col1a1, Col6a3, Cpxm1, Ctnnb1, Ctsa, Cxcl12, Defb39, Des, Dnaja4, Dusp6, Efemp2, Exo5, Fam171a2, Fam174b, Fem1b, Gng11, Gpatch3, Gpcpd1, Lelp1, Lrrc46, Ltbp3, Maob, Mdk, Mnt, Mtmr4, Myadm, Napepld, Nckap1, Parva, Penk, Pi4k2b, Plscr1, Polb, Pom121, Ppm1d, Cavin3, Proca1, Prrx2, Rnf216, Slc38a2, Sltm, Smoc2, Thbd, Tmem191, Trim47, Trmt1, Zfp943 (PMID 39894169)
- Abhd18, Atad2b, Bsdc1, Chml, Cipc, Coa5, Crebl2, Dars2, Dlg3, Dpp10, Eif2s3y, Elavl3, Flvcr1, Gorasp2, Grk4, Gsta3, Hdgfl2, Il18rap, Maip1, Marchf3, Mc4r, Mir761, Mlph, Myo1b, Nrdc, Nsl1, Nsun2, Nxnl2, Opn3, Or6b2b, Pam, Plin4, Rai2, Rbm8a2, Rbmx2, Sdhaf4, Srd5a1, Tmem123, Trp53, Vps41 (PMID 32068019)
- Btd, Cdh8, Cyp26a1, Fosb, Grm7, Hspa2, Mab21l2, Ranbp17, Tram1l1 (PMID 24118411)
- H19 (PMID 38368966)

Sodium arsenite affects the methylation of gene:
- Abhd14a, Agap1, Arhgap44, Cdh13, Cdyl, Chn2, Cped1, Ctnna1, Eci2, Enpp2, Ext1, Retreg1, Gas6, Gucy1a1, Igf2, Lhfpl6, Map2k1, Matn2, Ncoa5, Pde1a, Pdlim2, Plxdc2, Ppfibp1, Ppp2r2b, Ppp3ca, Ptprs, Cavin1, Pwwp2b, Pygb, Rap1gap2, Rbms3, Rffl, Scfd2, Sh2d4a, Sh3bp2, Slc14a2, Stard10, Tmem97, Ttc7, Tuba3b, Txndc2 (PMID 39894169)

Sodium arsenite results in increased phosphorylation of protein:
- Atg16l1, Prkaa1, Ulk1 (PMID 38101599)
- Jun, Mapk1, Mapk3 (PMID 11035063)
- Mapk11, Mapk12, Mapk13 (PMID 37295304)
- Akt1, Igf1r (PMID 38368966)
- Atf2, Rb1 (PMID 11807808)
- Atm, Chek2 (PMID 18996350)
- Fyn, Lck (PMID 18407307)
- Gsk3a, Gsk3b (PMID 12529330)
- Mapk8, Mapk9 (PMID 16973625)
- Akt2 (PMID 33290778)
- Bad (PMID 29763682)
- Eif1 (PMID 24898249)
- Eif2a (PMID 12606582)
- Eif2ak3 (PMID 21911445)
- Eif2s1 (PMID 16330322)
- Eif4b (PMID 21268130)
- H2ax (PMID 30456849)
- H3f4 (PMID 15327774)
- Lrp6 (PMID 38325618)
- Mapk14 (PMID 10704466)
- Mtor (PMID 38141737)
- Nfkbia (PMID 29854073)
- Rela (PMID 24145059)
- Stat3 (PMID 20008137)
- Trp53 (PMID 16166651)

Sodium arsenite results in increased activity of protein:
- Cyp2a5, Gsta1, Nqo1 (PMID 11979426)
- Alpl, Got1 (PMID 39096306)
- Casp3, Casp7 (PMID 16447264)
- Mapk1, Mapk3 (PMID 15713539)
- Casp8 (PMID 16421179)
- Casp9 (PMID 20006689)
- Cat (PMID 17613011)
- Cdkn1a (PMID 11807808)
- Chat (PMID 3437937)
- Cyp1a1 (PMID 19033395)
- Gpt (PMID 26485141)
- Hsf1 (PMID 15327774)
- Mapkapk2 (PMID 10704466)
- Mpo (PMID 39653196)
- Nfe2l2 (PMID 30114225)
- Shh (PMID 20179202)
- Tacr1 (PMID 17056641)

Sodium arsenite affects the localization of protein:
- Atf6, Ddit3, Hspa5, Xbp1 (PMID 21911445)
- Cldn1, Cldn4, Cldn7, Ocln (PMID 24349408)
- Nfe2l2, Rela, Trp53 (PMID 27723467)
- Bax, Bcl2l1 (PMID 16166651)
- Myod1, Neurod1 (PMID 26024302)
- Id3 (PMID 23523789)
- Mef2c (PMID 20965206)
- Nr4a2 (PMID 23283970)
- Slc2a4 (PMID 33743404)
- Tardbp (PMID 19765185)
- Ybx1 (PMID 24231679)
- Zfp36 (PMID 15944294)

Sodium arsenite results in decreased phosphorylation of protein:
- Chuk, Creb1, Nfkbib, Rela (PMID 39111240)
- Cdk4, Cdk6 (PMID 39720976)
- Jak3, Stat5a (PMID 26518055)
- Mapk1, Mapk3 (PMID 25576766)
- Smad2, Smad3 (PMID 23732083)
- Akt1 (PMID 16166651)
- Egfr (PMID 38325618)
- Nfkbia (PMID 39096306)
- Rbl2 (PMID 23890198)
- Rps6kb1 (PMID 38101599)
- Stat5b (PMID 26921788)
- Tfeb (PMID 29945972)

Sodium arsenite results in decreased activity of protein:
- Alad, Cat (PMID 16828073)
- Cdk2, Cdk4 (PMID 11807808)
- Ache (PMID 21440049)
- Bche (PMID 35547012)
- Casp3 (PMID 30195209)
- Cyp1a1 (PMID 11979426)
- G6pdx (PMID 19635623)
- Ggt1 (PMID 30207182)
- Gsr (PMID 17624716)
- Mafa (PMID 29905828)
- Mtor (PMID 23143138)
- Parp1 (PMID 26443841)
- Sod1 (PMID 14971641)

Sodium arsenite results in decreased expression of:
- Mir98, Mirlet7a-1, Mirlet7b, Mirlet7f-1 (PMID 38579892)
- Grin2a, Grin2b, Slc1a2 (PMID 29204679)
- Abca1, Hmgcr (PMID 25367288)
- Cat, Gsr (PMID 20593964)
- Mir142 (PMID 37301390)
- Myog (PMID 22426358)

Sodium arsenite results in increased expression of:
- Cat, Ccnd1, Il1b, Nfkbia, Pck1 (PMID 25367288)
- Mir291a, Mir709, Sfmbt2 (PMID 29121352)
- Slc1a1, Slc7a11 (PMID 29204679)
- Egr1 (PMID 26135927)
- Mir149 (PMID 29905828)

Sodium arsenite results in increased expression of protein modified form:
- Mapk1, Mapk3, Mapk8, Mapk9 (PMID 28757890)
- Casp3 (PMID 25561743)
- H2ax (PMID 25787150)
- Map1lc3a (PMID 20008137)
- Parp1 (PMID 23143138)
- Sqstm1 (PMID 26483381)
- Trp53 (PMID 27723467)
- Trp73 (PMID 20477944)

Sodium arsenite affects the expression of protein:
- Mapk1, Mapk3 (PMID 30684567)
- Slc1a1, Slc7a11 (PMID 32194376)
- Ctnnb1 (PMID 38325618)
- Gria1 (PMID 23694735)
- Lep (PMID 25367288)
- Nfatc1 (PMID 30742845)
- Ogdh (PMID 38685555)
- Pink1 (PMID 36557995)
- Pou5f1 (PMID 26438402)

Sodium arsenite affects the expression of:
- Adipoq, Cd36, Fasn, Gpihbp1, Irs1, Mapk9, Slc2a4 (PMID 25367288)

Sodium arsenite results in increased cleavage of protein:
- Casp8, Casp9 (PMID 29854073)
- Bid (PMID 16166651)
- Casp1 (PMID 37295304)
- Casp3 (PMID 28549828)
- Parp1 (PMID 11035063)

Sodium arsenite results in decreased methylation of mRNA:
- Fgf2, Larp6, Ntrk2, Osm (PMID 37742376)
- Chac1 (PMID 39667319)

Sodium arsenite results in increased expression of mRNA alternative form:
- Agtr1a (PMID 23603059)
- Hipk3 (PMID 39771098)
- Rorc (PMID 36100822)
- Xbp1 (PMID 23221991)

Sodium arsenite results in increased secretion of protein:
- Got1, Gpt (PMID 39653196)
- Alb (PMID 34272803)
- Ins1 (PMID 25367288)

Sodium arsenite results in decreased expression of protein modified form:
- Mtor, Stat3 (PMID 23143138)
- Cdk1 (PMID 16338954)
- Ctnnb1 (PMID 33957193)

Sodium arsenite results in increased expression of protein alternative form:
- Cdkn2a (PMID 25787150)
